# hsa-miR-96-5p

Organism: Homo sapiens
Source: DIANA-TarBase

Experimentally supported targets (108):
TMSB10, H1-0, MORF4L2, ARFGEF3, BTBD3, IGF1R, DENND5A, ELL2, RAB3C, FLNA, TIPARP, XRCC6, PCM1, STMN2, TTC39B, PFN1, MAPRE2, PGAM1, ZNF117, DAAM1, MORF4L1, RITA1, ZC3H13, RAB11B, TBL1XR1,
DST, CCR7, RUFY3, RAPGEF2, PLXNA1, GAN, RAB12, UGCG, ANKIB1, HACE1, RGS2, CLTC, MTX3, EEF1A1, RRAGA, LMAN1, PPP2R1B, TIMM8B, LRP10, RSF1, KIF3B, RSPO3, ADAMTS9, PTGS2, TRIM4,
SMIM15, PPM1F, TRIM71, PRELID1, BTBD8, PLPBP, PTPN6, TLN1, RHOB, SLC7A2, ABCA2, RNF111, UCK2, TOPBP1, QARS1, VPS13D, RNF214, ARPC3, ZFX, PTPRJ, SRRM2, ELOB, CHD2, GALNT11, MAT2A,
SMAD7, ATP6V1H, IQGAP1, NFKB1, LONP2, TMEM170A, VAMP2, CAP1, SLC6A9, HECTD1, AHNAK, CEP162, ZCCHC3, IARS1, SSTR2, PUM2, FRMD4A, GTF3C3, COL3A1, PRUNE2, PPP1R9B, MCOLN2, ZNF618, CCP110, PRKAR1A,
DERL2, SPEN, PI15, THAP2, ELAPOR1, ARRDC3, VPS13B, CCND2
